MNXR183521: 20,21-diprenylterpendole C oxidase

Reaction: 20,21-Diprenylterpendole C (MNXM1100347) + 3 Reduced flavin (MNXM728242) + 3 O2 (MNXM735438) = lolitrem B (MNXM1100590) + 3 Flavin (MNXM729101) + 4 H2O (WATER)
Not balanced or not checked.
EC numbers: 1.14.14.-

The same reaction in each source database:
- ModelSEED rxn40510 (20,21-diprenylterpendole C oxidase): 3 O2 + 3 Reduced flavin + 20,21-diprenylterpendole C = 4 H2O + 3 H+ + 3 Flavin + lolitrem B
